Predicted human protein complexes, hu.MAP 2.0, confidence level 5 of 5 (1 is the highest)

Complex 03518: CHST10, PARL
Complex 03519: ZNF296, MBD3L1, BEND7
Complex 03521: PPP2R3C, CEP350, CEP19, TTLL5, CEP43
Complex 03529: SPRING1, ASPHD2
Complex 03536: KLHL18, NUDCD3, KLHL25, EMID1, ENC1
Complex 03539: TMEM237, BPIFB1, JCHAIN, EPX, IGHA2
Complex 03541: RAP1GDS1, PLEKHB1, DIRAS2, UNC13B, DIRAS1, RAP1A
Complex 03546: PEX14, CROCC, APOC2, GAST, XBP1, CROCCP2, DSCR4
Complex 03547: SELENOO, FAM221B, IL17RB, RB1CC1, ATG101, ATG13
Complex 03550: ACOT13, STX16, VPS45, EHD3, RBSN
Complex 03551: HNRNPA3, SPAST
Complex 03552: AHDC1, SCAI
Complex 03553: CDC25C, EDEM1, NXPH3, SUFU
Complex 03566: CPSF7, PHF3
Complex 03569: ANKRD29, PABIR2, DPPA4, ADD1, ADD2, ADD3
Complex 03571: SLC13A2, PNPLA5, UBA52, DAGLA, AREL1, GCNT1, ZNRF4, PDZD8, KLK3
Complex 03572: FAM219A, RAD50, RFC1, NBN
Complex 03573: HIVEP1, CDC25B, HIVEP2, FBXW11
Complex 03574: KLHL7, KLHL6, MSRB3, RBP4
Complex 03575: PAPSS2, FTSJ1, WDR6
Complex 03579: ANTXR2, SPTBN4, IGSF8, CD9
Complex 03581: FAM120C, SEC16A
Complex 03586: RNPEP, SF1
Complex 03589: ABHD5, NRAS, RIN1, HRAS, KRAS, ABL1
Complex 03591: ZFHX3, ZFHX4, OLFM2, CBY1, TBX2
Complex 03597: TOR1AIP1, MTERF4, UNC13D, CHCHD4, INSL3, NSUN4, PIAS4, PPRC1, ASS1, G6PD, CA10
Complex 03599: ZNF555, APLP1, APOL2, APBB2, APLP2, CES2, APP
Complex 03600: ITGB1BP1, SLC34A2, KRIT1, CCM2, HEG1
Complex 03601: C16orf87, ANAPC16, ANAPC10, ANAPC15, ANAPC13, ANAPC4, CFAP97, ANAPC1, ANAPC7, ANAPC2, ANAPC5, CDC16, ZNF12, CDC27, FBXO5, CDC20, MAGIX, GNPTG, CDC23, CDC26, PENK, FZR1, NEK2
Complex 03604: MLLT11, S100P, S100B
Complex 03605: RAB3IL1, TMEM102, PPFIA3, RAB3IP, SUGP2
Complex 03609: SPECIALin_UniProt_but_no_gene, GTF2B, PRB1, UCP2, MUC7
Complex 03612: FADS3, GP1BB, HAUS7, ALG11, ALG14, GLCE
Complex 03614: SLC39A8, SCAMP4, TRIM15, ROBO1, GDPD5, LEMD2, GPD2, PIGQ
Complex 03617: RANBP3, GINS2, GINS3, NRBP1, GINS4, GINS1
Complex 03625: ZNF445, ANP32B, ANP32E, ANP32A, WDR55, SET
Complex 03627: SMURF1, EGLN1, SPART, POLK
Complex 03628: RMDN3, RMDN2, ABCD3
Complex 03631: POLR3GL, POLR3A, POLR1D, POLR3G, POLR3C, POLR3K, POLR3D, POLR3B, POLR3F, POLR3E, POLR3H, CRCP
Complex 03643: SIGLEC9, FAM210B, FAM241B, TMEM68, SCAMP4, RABAC1, GALNT7, TUBA3E, REEP5, NCAM1, RNFT1, MFN2